Pathway schematic
Blocking HIF signaling via novel inhibitors of CA9 and APE1/Ref-1 dramatically affects pancreatic cancer cell survival. Derek P. Logsdon, et al. Sci Rep. 2018;8:13759. PMC6137035, F7

Pathway schematic. APE1/Ref-1 redox signaling contributes to the transactivation of HIF-1 and certain other transcription factors. HIF1α is stabilized under hypoxic conditions, leading to the formation of HIF-1 and subsequent expression of CA9. CA9 coordinates with the bicarbonate transporter and intracellular CAs to stabilize intracellular pH. APE1/Ref-1 redox signaling inhibition (with APX3330, APX2009, or APX2014) attenuates HIF-1-mediated CA9 expression, sensitizing tumor cells to CA9 inhibition (with SLC-0111 or FC12-531A).

Automatic matches of the figure's words to Homo sapiens gene names (unchecked): CA9, VHL, HIF1A, STAT3
Automatic matches of the figure's words to Mus musculus gene names (unchecked): H20, Vhl, oh, Hif1a, Stat3
